Organism: Mus musculus
Assembly: Homodimer

Components:
1. Vegfa (Vascular endothelial growth factor A, long form, UniProt Q00731), 2 copies

Evidence: biological system reconstruction evidence based on orthology evidence used in manual assertion (ECO:0005544)
References: PMID 24332926, PMID 19658168

Complex: Vascular endothelial growth factor A complex
Complex Portal accession: CPX-3160
Also called: VEGF-A complex

Growth factor active in angiogenesis, vasculogenesis and endothelial cell growth. Induces endothelial cell proliferation, promotes cell migration, inhibits apoptosis and induces permeabilization of blood vessels. Can promote tumor vascularization. Ligand to vascular endothelial growth factor receptor (VGFR-1) complex. Has heparin-binding properties.

Properties: Homodimer, via disulfide bridges

Gene Ontology: cell migration involved in vasculogenesis (GO:0035441); VEGF-A complex (GO:1990150); positive regulation of endothelial cell proliferation (GO:0001938); platelet-derived growth factor receptor binding (GO:0005161); growth factor activity (GO:0008083); heparin binding (GO:0008201); chemoattractant activity (GO:0042056); receptor agonist activity (GO:0048018); extracellular matrix binding (GO:0050840); vascular endothelial growth factor receptor binding (GO:0005172); angiogenesis (GO:0001525); vasculogenesis (GO:0001570); positive regulation of vasculogenesis (GO:2001214); negative regulation of apoptotic process (GO:0043066); positive regulation of vascular endothelial growth factor signaling pathway (GO:1900748); positive regulation of endothelial cell chemotaxis by VEGF-activated vascular endothelial growth factor receptor signaling pathway (GO:0038033); patterning of blood vessels (GO:0001569); coronary artery morphogenesis (GO:0060982)